Relations of Homo sapiens MIR3649 in Comparative Toxicogenomics Database, through Pathway Commons

MIR3649 is affected by aristolochic acid A [PMID 33212167].